Virtual Cell model, repository mjohn218/NIMBioS-Data: Fig9a

cloned from 'CSHL 2012 Exercise 7' owned by user ion
cloned from 'CSH_2010_circadian_clock_ODEonly' owned by user les
cloned from 'CSH_2010_circadian_clock' owned by user boris
Minimal model of circadian clock, Vilar et al., PNAS (2002)

Compartments: cell; EC; PM

Species
- B_PM [PM]: initial 6045
- A [cell]: initial 1

Reactions
1. r1: B_PM [PM] + A [cell] => (nothing)
   rate = ((Kf * B_PM) * A)
   with Kf = 84.4119 s-1.uM-1, Kr = 0 molecules.um-2.s-1
   in PM

Parameters
common_delta_A = 1 s-1